Possible Homo sapiens genes, matched automatically to the figure's text: POMC, STAT3, JAK2, NPY, AGRP

Caption: Alterations in glucose levels regulate AMPK activity in the ARC circuit. Inhibition by leptin of AMPK in presynaptic GABAergic axon terminals reduces GABA release onto POMC cells. In contrast, leptin receptor activation on POMC neurons stimulates the JAK2-PI3K-PLC pathway, resulting in opening of TRPC channels and probably IP3 receptors as well. Increased Ca2+ concentrations trigger the release of melanocortin and glutamate from glutamatergic POMC neurons. Short-term exposure to a high-fat diet up-regulates PI3K activity specifically in POMC neurons. Under these conditions, leptin no longer reduces GABA release from presynaptic GABAergic neurons. However, the JAK2-PI3K-PLC pathway by leptin in POMC neurons remains effectively transmitted, thereby enhancing GABAergic inhibitory tone to POMC neurons. This feedback inhibition of POMC neurons in animals on high-fat feeding may play a role in the regulation of overall energy balance.
Paper: Interplay between glucose and leptin signaling determines the strength of GABAergic synapses at POMC neurons. Dong Kun Lee, et al. Nat Commun. 2015;6:6618-6618. PMC4375782, F8
Pathway figure: Interplay between glucose and leptin signaling determines the strength of GABAergic synapses at POMC neurons
